MNXR189199: Palmitoyl Coenzyme A Hydrolase

Reaction: (8Z,11Z,14Z)-eicosatrienoyl-CoA (MNXM1104037) + H2O (WATER) = (8Z,11Z,14Z)-eicosatrienoate (MNXM1370278) + H(+) (MNXM1) + CoA (MNXM727276)
Mass and charge balanced.
Compounds:
- (8Z,11Z,14Z)-eicosatrienoyl-CoA (MNXM1104037; chebi:74264), C41H64N7O17P3S, charge -4, SMILES CCCCC/C=C\C/C=C\C/C=C\CCCCCCC(=O)SCCNC(=O)CCNC(=O)[C@H](O)C(C)(C)COP(=O)([O-])OP(=O)([O-])OC[C@H]1O[C@@H](N2C=NC3=C2N=CN=C3N)[C@H](O)[C@@H]1OP(=O)([O-])[O-]
- H2O (WATER; mnx:WATER), H2O, charge 0, SMILES [H]O[H]
- (8Z,11Z,14Z)-eicosatrienoate (MNXM1370278; chebi:71589), C20H33O2, charge -1, SMILES CCCCC/C=C\C/C=C\C/C=C\CCCCCCC(=O)[O-]
- H(+) (MNXM1; mnx:PROTON), H, charge 1, SMILES [H+]
- CoA (MNXM727276; chebi:57287), C21H32N7O16P3S, charge -4, SMILES CC(C)(COP(=O)([O-])OP(=O)([O-])OC[C@H]1O[C@@H](N2C=NC3=C2N=CN=C3N)[C@H](O)[C@@H]1OP(=O)([O-])[O-])[C@@H](O)C(=O)NCCC(=O)NCCS
EC numbers: 3.1.2.2 (palmitoyl-CoA hydrolase)

The same reaction in each source database:
- BiGG HMR_0406 (Palmitoyl Coenzyme A Hydrolase): Coenzyme A + H+ + Dihomo-gamma-linolenic acid (n-6) = H2O H2O + Dihomo-gamma-linolenyl coenzyme A
- KEGG R08182: 8,11,14-Eicosatrienoyl-CoA + H2O <=> CoA + Dihomo-gamma-linolenate
- MetaCyc RXN-13435: dihomo gamma-linolenoyl-CoA + H2O => di-homo-gamma-linolenate + coenzyme A + H+
- ModelSEED rxn11717 (R08182): H2O + 8,11,14-Icosatrienoyl-CoA = CoA + H+ + 8,11,14-Icosatrienoate
- VMH HMR_0406: Water + dihomo-gamma-linolenyl coenzyme A => h + Coenzyme A + dihomo-gamma-linolenic acid (n-6)
